Ubiquinone Biosynthesis in Mus musculus
Subsystem of iMM1415, a genome-scale metabolic model of Mus musculus. It holds 14 reactions and 4 genes.

1. 3  4 hydroxyphenyl  lactate formation (34HPLFM), EC 1.1.1.237, 1.1.1.222
   3-(4-Hydroxyphenyl)pyruvate + H+ + Nicotinamide adenine dinucleotide - reduced -> 3 4 Hydroxyphenyl lactate C9H9O4 + Nicotinamide adenine dinucleotide  (mitochondria)

2. 4 hydroxycinnamate formation (T4HCINNMFM), EC 4.2.1.-
   3 4 Hydroxyphenyl lactate C9H9O4 -> Trans 4 Hydroxycinnamate C9H7O3 + H2O  (mitochondria)

3. P coumaroyl CoA formation (COUCOAFm), EC 6.2.1.12
   Trans 4 Hydroxycinnamate C9H7O3 + ATP C10H12N5O13P3 + Coenzyme A -> AMP C10H12N5O7P + P coumaroyl CoA C30H38N7O18P3S1 + Diphosphate  (mitochondria)

4. 4 hydroxybenzoyl CoA formation (4HBZCOAFm)
   Coenzyme A + P coumaroyl CoA C30H38N7O18P3S1 + H2O + Nicotinamide adenine dinucleotide -> 4 hydroxybenoyl CoA C28H36N7O18P3S + Acetyl-CoA + H+ + Nicotinamide adenine dinucleotide - reduced  (mitochondria)

5. 4 hydroxybenzoate formation (4HBZFm), EC 3.1.2.23
   4 hydroxybenoyl CoA C28H36N7O18P3S + H2O -> 4-Hydroxybenzoate + Coenzyme A + H+  (mitochondria)

6. Hydroxybenzoate Decaprenyltransferase (HBZOPT10m), EC 2.5.1.39
   4-Hydroxybenzoate + All trans Decaprenyl diphosphate -> 3-Decaprenyl-4-hydroxybenzoate + Diphosphate  (mitochondria)
   Genes: Coq2

7. Hydroxylation of 3-Decaprenyl-4-hydroxybenzoate (NADH) (3DPHBH1)
   3-Decaprenyl-4-hydroxybenzoate + H+ + Nicotinamide adenine dinucleotide - reduced + O2 -> 3-Decaprenyl-4,5-dihdydroxybenzoate + H2O + Nicotinamide adenine dinucleotide  (mitochondria)

8. Dihydroxydecaprenylbenzoate methyltransferase (DHDPBMTm)
   3-Decaprenyl-4,5-dihdydroxybenzoate + S-Adenosyl-L-methionine -> 3-Decaprenyl-4-hydroxy-5-methoxybenzoate + S-Adenosyl-L-homocysteine + H+  (mitochondria)
   Genes: Coq3

9. 3-Decaprenyl-4-hydroxy-5-methoxybenzoate  decarboxylation (DPHMBDCm), EC 4.1.1
   3-Decaprenyl-4-hydroxy-5-methoxybenzoate + H+ -> 2-Decaprenyl-6-methoxyphenol + CO2  (mitochondria)

10. Ubiquinone biosynthesis monooxgenase COQ6 (COQ6m)
   2-Decaprenyl-6-methoxyphenol + O2 -> 2-Decaprenyl-6-methoxy-1,4-benzoquinone + H2O  (mitochondria)
   Genes: Coq6 or Coq6

11. Ubiquinone biosynthesis methyltransferase COQ5 (COQ5m)
   2-Decaprenyl-6-methoxy-1,4-benzoquinone + S-Adenosyl-L-methionine -> 2-Decaprenyl-3-methyl-6-methoxy-1,4-benzoquinone + S-Adenosyl-L-homocysteine + H+  (mitochondria)

12. Ubiquinone biosynthesis COQ7 (COQ7m)
   2-Decaprenyl-3-methyl-6-methoxy-1,4-benzoquinone + H+ + Nicotinamide adenine dinucleotide phosphate - reduced + O2 -> 2-Decaprenyl-3-methyl-5-hydroxy-6-methoxy-1,4-benzoquinone + H2O + Nicotinamide adenine dinucleotide phosphate  (mitochondria)
   Genes: Coq7

13. Methyltransferase COQ3 (COQ3m)
   2-Decaprenyl-3-methyl-5-hydroxy-6-methoxy-1,4-benzoquinone + S-Adenosyl-L-methionine -> S-Adenosyl-L-homocysteine + H+ + Ubiquinone-10  (mitochondria)
   Genes: Coq3

14. Hydroxylation of 3-Decaprenyl-4-hydroxybenzoate (NADPH) (3DPHBH2)
   3-Decaprenyl-4-hydroxybenzoate + H+ + Nicotinamide adenine dinucleotide phosphate - reduced + O2 -> 3-Decaprenyl-4,5-dihdydroxybenzoate + H2O + Nicotinamide adenine dinucleotide phosphate  (mitochondria)

Genes: Coq3, Coq6, Coq7, Coq2